Organism: Homo sapiens
Source: Surfaceome, functional category of intercellular communication
Parent category: transporter

Members (20):
SLC22A1, SLC22A11, SLC22A12, SLC22A13, SLC22A14, SLC22A15, SLC22A16, SLC22A17, SLC22A2, SLC22A20P, SLC22A23, SLC22A25, SLC22A3, SLC22A4, SLC22A5, SLC22A6, SLC22A7, SLC22A8, SLC22A9, SVOPL

Category: slc22